MNXR111957: R08412

Reaction: L-histidine + 3-methylbutanoate = Dolichotheline
Not balanced or not checked.
Compounds:
- L-histidine (MNXM1107769; chebi:57595), C6H9N3O2, charge 0, SMILES [NH3+][C@@H](CC1=CNC=N1)C(=O)[O-]
- 3-methylbutanoate (MNXM1137662; chebi:48942), C5H9O2, charge -1, SMILES CC(C)CC(=O)[O-]
- Dolichotheline (MNXM11436; chebi:80664), C10H17N3O, charge 0, SMILES CC(C)CC(=O)NCCC1=CNC=N1

The same reaction in each source database:
- KEGG R08412: L-Histidine + 3-Methylbutanoic acid <=> Dolichotheline
- ModelSEED rxn12062 (R08412): L-Histidine + Isovaleric acid = Dolichotheline
